Pathway figure: PEGylated Nanostructured Lipid Carrier for Enhanced Oral Delivery of Antibiotics
Paper: A PEGylated Nanostructured Lipid Carrier for Enhanced Oral Delivery of Antibiotics. Seyed Ebrahim Alavi, et al. Pharmaceutics. 2022 Aug;14(8):1668. PMC9415149, F1
Possible Homo sapiens genes, matched automatically to the figure's text: DHPS

Caption: Biosynthesis pathway of folic acid from para-aminobenzoic acid (PABA) using nicotinamide adenine dinucleotide phosphate (NADPH) coenzyme. PABA, as a precursor, contributes to the synthesis of dihydrofolic acid (DHFA) and then tetrahydrofolic acid (THFA). THFA, in turn, gives rise to thymidine, purines, and methionine. TMP/SMZ inhibits folate synthesis by inhibiting dihydrofolate reductase (DHFR) and dihydropteroate synthetase (DHPS), respectively, as the two key enzymes of the folate pathway.
